mir430b-10 (ZFIN:ZDB-MIRNAG-050608-7)
Organism: Danio rerio
Type: Gene Ontology causal activity model

Annotated activities:
- dre-mir-430b-10 has mRNA 3'-UTR binding [genetic interaction: PMID 17761850]
- dre-mir-430b-10 acts causally upstream of or within miRNA-mediated gene silencing by mRNA destabilization [genetic interaction: PMID 16484454]
- dre-mir-430b-10 acts causally upstream of or within miRNA-mediated post-transcriptional gene silencing [genetic interaction: PMID 15774722]
- dre-mir-430b-10 acts causally upstream of or within miRNA-mediated gene silencing by inhibition of translation [direct assay: PMID 17084698]
- dre-mir-430b-10 acts causally upstream of or within brain development [genetic interaction: PMID 15774722]
- dre-mir-430b-10 acts causally upstream of or within nuclear-transcribed mRNA poly(A) tail shortening [direct assay: PMID 17084698]
- dre-mir-430b-10 acts causally upstream of or within regulation of mRNA stability [mutant phenotype: PMID 16484454]
Other statements:
- dre-mir-430b-10 has no recorded location [no data found: GO_REF:0000015]
- nuclear-transcribed mRNA poly(A) tail shortening